Curated chemical-gene interactions, Comparative Toxicogenomics Database
Organism: organism not stated

Interactions in context:
- the compound results in increased activity of [CHRNA4 protein co-treated with CHRNB2 protein] (PMID 12460746)

Compound: desnitroimidacloprid (MeSH C529522)
